Schematic diagram
Odd‐skipped related 1 inhibits lung cancer proliferation and invasion by reducing Wnt signaling through the suppression of SOX9 and β‐catenin. Yuan Wang, et al. Cancer Sci. 2018 Jun;109(6):1799-1810. PMC5989870, F1

Schematic diagram. When the Wnt signal is weak, β‐catenin is incorporated in a destruction complex that contains glycogen synthase kinase 3 (GSK3), adenomatous polyposis coli (APC) and axin 1, which results in the phosphorylation of β‐catenin and its degradation. OSR1 can enhance the expression level of GSK3β and downregulates the activity of the Wnt signaling pathway. SOX9 enhances the transcription and expression level of β‐catenin. The high level of β‐catenin increases the formation of the β‐catenin‐TCF/LEF complex and the transcriptional activities of Wnt target genes. OSR1 suppresses the transcription of SOX9, indirectly reverses the activating effect of SOX9 on β‐catenin and the Wnt signaling pathway

Text mining of the figure suggests these Homo sapiens genes: GSK3B, APC, CTNNB1, OSR1, SOX9, CCND1, MMP7
